DUX4L7 (Homo sapiens): relations recorded in Comparative Toxicogenomics Database

DUX4L7 is affected by aflatoxin B1 [PMID 27153756].